Caption: Schematic map of metabolic pathways on lipid accumulation in Schizochytrium sp. HX-308. The green arrows represent the metabolic pathways of using chemical modulators. G-6-P, glucose-6-phosphoric; G3P, glucose-3-phosphoric; PK, pyruvate kinase; LPA, lysophosphatidic acid; PA, phosphatidic acid; DAG, diacylglycerol; FA, fatty acid; α-KG, α-ketoglutarate; PEP, phosphoenolpyruvate; G6PDH, glucose-6-phosphate; SE, squalene epoxidase; ACC, Acetyl-CoA carboxylase; ACL, ATP-citrate lyase; PEPC, phosphoenolpyruvate carboxylase; ICDH, isocitrate dehydrogenase; TAGL, triacylglycerols lipase; HSL, hormone-sensitive lipase; MGL, monoacylglycerol lipase; ME: malic enzyme; MEP, methylerythritol-phosphate; HMP, Hexose Monophophate Pathway; TCA, tricarboxylic acid cycle
Paper: An emerging simple and effective approach to increase the productivity of thraustochytrids microbial lipids by regulating glycolysis process and triacylglycerols’ decomposition. Wang Ma, et al. Biotechnol Biofuels. 2021;14:247. PMC8719115, F7
Pathway figure: An emerging simple and effective approach to increase the productivity of thraustochytrids microbial lipids by regulating glycolysis process and triacylglycerols’ decomposition
